# TRPM6
Type: protein
Organism: Homo sapiens
Identifier: Q9BX84
Protein name: Transient receptor potential cation channel subfamily M member 6

Targets:
TRPM6 down-regulates the activity of H2AC11 by phosphorylation at Ser2. PMID 15010469
TRPM6 down-regulates the activity of TRPM6 by phosphorylation at Thr1851. PMID 18258429
TRPM6 down-regulates the quantity of TRPM7 by phosphorylation. PMID 24858416